MNXR198422: FAD synthase

Reaction: diphosphate + roseoflavin adenine dinucleotide = 8-demethyl-8-(dimethylamino)riboflavin 5'-phosphate + H(+) + ATP
Mass and charge balanced.
Compounds:
- diphosphate (MNXM11; chebi:33019), HO7P2, charge -3, SMILES [H]OP(=O)([O-])OP(=O)([O-])[O-]
- roseoflavin adenine dinucleotide (MNXM1372346; seedM:cpd34924), C28H34N10O15P2, charge -2, SMILES CC1=CC2=C(C=C1N(C)C)N(C[C@H](O)[C@H](O)[C@H](O)COP(=O)([O-])OP(=O)([O-])OC[C@H]1O[C@@H](N3C=NC4=C(N)N=CN=C43)[C@H](O)[C@@H]1O)C1=NC(=O)NC(=O)C1=N2
- 8-demethyl-8-(dimethylamino)riboflavin 5'-phosphate (MNXM1372344; seedM:cpd32292), C18H22N5O9P, charge -2, SMILES CC1=CC2=C(C=C1N(C)C)N(C[C@H](O)[C@H](O)[C@H](O)COP(=O)([O-])[O-])C1=NC(=O)NC(=O)C1=N2
- H(+) (MNXM1; mnx:PROTON), H, charge 1, SMILES [H+]
- ATP (MNXM3; chebi:30616), C10H12N5O13P3, charge -4, SMILES NC1=NC=NC2=C1N=CN2[C@@H]1O[C@H](COP(=O)([O-])OP(=O)([O-])OP(=O)([O-])[O-])[C@@H](O)[C@H]1O
EC numbers: 2.7.7.2 (FAD synthase)

The same reaction in each source database:
- ModelSEED rxn41081: ATP + 8-demethyl-8-(dimethylamino)riboflavin 5'-phosphate = PPi + roseoflavin adenine dinucleotide
